Organism: Homo sapiens
Source: HGNC, mainclass

Members (6):
- HDHD2, HDHD3, HDHD5, LHPP, NANP, PUDP

Category: Haloacid dehalogenase like hydrolase domain containing